EDC3 (SGD:S000000741)
GO-CAM causal activity model. Organism: Saccharomyces cerevisiae S288C.

Annotated activities:
- EDC3 has mRNA binding; input RPS28B [PMID 24492965]
- EDC3 acts in positive regulation of nuclear-transcribed mRNA catabolic process, deadenylation-dependent decay [PMID 23956223]
- EDC3 acts in P-body assembly (part of cellular response to glucose starvation) [PMID 18981231]
- EDC3 acts in positive regulation of nuclear-transcribed mRNA catabolic process, deadenylation-dependent decay (input YRA1) [PMID 24492965]
- EDC3 acts in deadenylation-independent decapping of nuclear-transcribed mRNA [PMID 15225544]
- EDC3 acts in P-body assembly [PMID 17984320]
Other statements:
- EDC3 (located in P-body) [PMID 15020463]
- EDC3 (located in cytoplasm) [PMID 23706738]
- EDC3 (located in nucleus) [PMID 23706738]